3-deoxy-manno-octulosonate cytidylyltransferase
EC 2.7.7.38
Class: Transferases > Transferring phosphorus-containing groups > Nucleotidyltransferases
Systematic name: CTP:3-deoxy-D-manno-octulosonate cytidylyltransferase
Also called: CMP-3-deoxy-D-manno-octulosonate pyrophosphorylase; 2-keto-3-deoxyoctonate cytidylyltransferase; 3-Deoxy-D-manno-octulosonate cytidylyltransferase; CMP-3-deoxy-D-manno-octulosonate synthetase; CMP-KDO synthetase; CTP:CMP-3-deoxy-D-manno-octulosonate cytidylyltransferase; cytidine monophospho-3-deoxy-D-manno-octulosonate pyrophosphorylase

## Reaction
  CTP + 3-deoxy-D-manno-octulosonate = diphosphate + CMP-3-deoxy-D-manno-octulosonate

## Reactions in KEGG
  CTP + 3-Deoxy-D-manno-octulosonate <=> Diphosphate + CMP-3-deoxy-D-manno-octulosonate (R03351)

## Substrates
  CTP; 3-deoxy-D-manno-octulosonate

## Products
  diphosphate; CMP-3-deoxy-D-manno-octulosonate

## Pathways
  O-Antigen nucleotide sugar biosynthesis (map00541)
  Metabolic pathways (map01100)

## Orthologs
  3-deoxy-manno-octulosonate cytidylyltransferase (CMP-KDO synthetase) (kdsB, K00979): Arabidopsis CKS; E. coli kdsB

## History
  EC 2.7.7.38 created 1972
